L-arginine biosynthesis in Clostridium acetobutylicum (strain ATCC 824 / DSM 792 / JCM 1419 / IAM 19013 / LMG 5710 / NBRC 13948 / NRRL B-527 / VKM B-1787 / 2291 / W)

Class: Amino-acid biosynthesis

Regulator: Arginine repressor, gene argR (CA_C2074), UniProt Q97HD8
  Location: Cytoplasm
  Function: Regulates arginine biosynthesis genes.

Sub-pathway: L-ornithine and N-acetyl-L-glutamate from L-glutamate and N(2)-acetyl-L-ornithine (cyclic)
Step 1 of 1: Arginine biosynthesis bifunctional protein ArgJ 1, gene argJ1 (CA_C2391), UniProt Q97GH6, EC 2.3.1.35, 2.3.1.1
  N(2)-acetyl-L-ornithine + L-glutamate = N-acetyl-L-glutamate + L-ornithine [RHEA:15349]
  L-glutamate + acetyl-CoA = N-acetyl-L-glutamate + CoA + H(+) [RHEA:24292]
  Location: Cytoplasm
  Function: Catalyzes two activities which are involved in the cyclic version of arginine biosynthesis: the synthesis of N-acetylglutamate from glutamate and acetyl-CoA as the acetyl donor, and of ornithine by transacetylation between N(2)-acetylornithine and glutamate.
  Evidence for the pathway: by sequence model
Step 1 of 1: Arginine biosynthesis bifunctional protein ArgJ 2, gene argJ2 (CA_C3020), UniProt Q97ET6, EC 2.3.1.35, 2.3.1.1
  N(2)-acetyl-L-ornithine + L-glutamate = N-acetyl-L-glutamate + L-ornithine [RHEA:15349]
  L-glutamate + acetyl-CoA = N-acetyl-L-glutamate + CoA + H(+) [RHEA:24292]
  Location: Cytoplasm
  Evidence for the pathway: by sequence model

Sub-pathway: N(2)-acetyl-L-ornithine from L-glutamate
Step 1 of 4: Arginine biosynthesis bifunctional protein ArgJ 1, gene argJ1 (CA_C2391), UniProt Q97GH6, EC 2.3.1.35, 2.3.1.1
  N(2)-acetyl-L-ornithine + L-glutamate = N-acetyl-L-glutamate + L-ornithine [RHEA:15349]
  L-glutamate + acetyl-CoA = N-acetyl-L-glutamate + CoA + H(+) [RHEA:24292]
  Location: Cytoplasm
  Function: Catalyzes two activities which are involved in the cyclic version of arginine biosynthesis: the synthesis of N-acetylglutamate from glutamate and acetyl-CoA as the acetyl donor, and of ornithine by transacetylation between N(2)-acetylornithine and glutamate.
  Evidence for the pathway: by sequence model
Step 1 of 4: Arginine biosynthesis bifunctional protein ArgJ 2, gene argJ2 (CA_C3020), UniProt Q97ET6, EC 2.3.1.35, 2.3.1.1
  N(2)-acetyl-L-ornithine + L-glutamate = N-acetyl-L-glutamate + L-ornithine [RHEA:15349]
  L-glutamate + acetyl-CoA = N-acetyl-L-glutamate + CoA + H(+) [RHEA:24292]
  Location: Cytoplasm
  Function: Catalyzes two activities which are involved in the cyclic version of arginine biosynthesis: the synthesis of N-acetylglutamate from glutamate and acetyl-CoA as the acetyl donor, and of ornithine by transacetylation between N(2)-acetylornithine and glutamate.
  Evidence for the pathway: by sequence model
Step 2 of 4: Acetylglutamate kinase, gene argB (CA_C2389), UniProt Q97GH8, EC 2.7.2.8
  N-acetyl-L-glutamate + ATP = N-acetyl-L-glutamyl 5-phosphate + ADP [RHEA:14629]
  Location: Cytoplasm
  Evidence for the pathway: by sequence model
Step 3 of 4: N-acetyl-gamma-glutamyl-phosphate reductase, gene argC (CA_C2390), UniProt Q97GH7, EC 1.2.1.38
  N-acetyl-L-glutamate 5-semialdehyde + phosphate + NADP(+) = N-acetyl-L-glutamyl 5-phosphate + NADPH + H(+) [RHEA:21588]
  Location: Cytoplasm
  Evidence for the pathway: by sequence model
Step 4 of 4: Acetylornithine aminotransferase, gene argD (CA_C2388), UniProt Q97GH9, EC 2.6.1.11
  N(2)-acetyl-L-ornithine + 2-oxoglutarate = N-acetyl-L-glutamate 5-semialdehyde + L-glutamate [RHEA:18049]
  Cofactors: pyridoxal 5'-phosphate
  Location: Cytoplasm
  Evidence for the pathway: by sequence model

Sub-pathway: carbamoyl phosphate from bicarbonate
Step 1 of 1: Carbamoyl phosphate synthase small chain, gene carA (CA_C2645), UniProt Q97FT2, EC 6.3.5.5
  hydrogencarbonate + L-glutamine + 2 ATP + H2O = carbamoyl phosphate + L-glutamate + 2 ADP + phosphate + 2 H(+) [RHEA:18633]
  L-glutamine + H2O = L-glutamate + NH4(+) [RHEA:15889]
  Evidence for the pathway: by sequence model
Step 1 of 1: Carbamoyl phosphate synthase large chain, gene carB (CA_C2644), UniProt Q97FT3, EC 6.3.4.16, 6.3.5.5
  hydrogencarbonate + L-glutamine + 2 ATP + H2O = carbamoyl phosphate + L-glutamate + 2 ADP + phosphate + 2 H(+) [RHEA:18633]
  hydrogencarbonate + NH4(+) + 2 ATP = carbamoyl phosphate + 2 ADP + phosphate + 2 H(+) [RHEA:18029]
  Cofactors: Mg(2+), Mn(2+)
  Evidence for the pathway: by sequence model

Sub-pathway: L-arginine from L-ornithine and carbamoyl phosphate
Step 1 of 3: Ornithine carbamoyltransferase, gene argF (CA_C0316), UniProt Q97M82, EC 2.1.3.3
  carbamoyl phosphate + L-ornithine = L-citrulline + phosphate + H(+) [RHEA:19513]
  Location: Cytoplasm
  Evidence for the pathway: by sequence model
Step 2 of 3: Argininosuccinate synthase, gene argG (CA_C0973), UniProt Q97KE6, EC 6.3.4.5
  L-citrulline + L-aspartate + ATP = 2-(N(omega)-L-arginino)succinate + AMP + diphosphate + H(+) [RHEA:10932]
  Location: Cytoplasm
  Evidence for the pathway: by sequence model
Step 3 of 3: Argininosuccinate lyase, gene argH (CA_C0974), UniProt Q97KE5, EC 4.3.2.1
  2-(N(omega)-L-arginino)succinate = fumarate + L-arginine [RHEA:24020]
  Location: Cytoplasm
  Evidence for the pathway: by sequence model
